Data on one enzyme class from the literature (BRENDA) (part 4 of 4)
Reaction: UMP + diphosphate = Uracil + 5-phospho-alpha-D-ribose 1-diphosphate

pH Optimum:
- 7.5 8; Toxoplasma gondii [Barchue 1999]

Enzyme: EC 2.4.2.9: uracil phosphoribosyltransferase.
Names used:
- PyrR protein is a bifunctional protein, that primarily regulates the expression of pyrimidine biosynthetic pyr genes, but also catalyses the uracil phosphoribosyltransferase reaction, little amino acid sequence similarities to other bacterial UPRTases; Bacillus subtilis [Grabner 2003]
- cf. EC 2.7.1.48; Arabidopsis thaliana [Islam 2007]
- AFR052C; Eremothecium gossypii [Silva 2019]
- AFR052Cp (UniProt); Eremothecium gossypii [Silva 2019]
- AGOS_AFR052C (locus name); Eremothecium gossypii [Silva 2019]
- AgUPRT; Eremothecium gossypii [Silva 2019]
- CD-UPRT; Escherichia coli [Gopinath 2008]
- cytosine deaminase-uracil phosphoribosyltransferase (bifunctional enzyme); Escherichia coli [Gopinath 2008]
- cytosine deaminase/uracil phosphoribosyltransferase (bifunctional fusion enzyme); Saccharomyces cerevisiae [Fogar 2007]
- MtUPRT; Mycobacterium tuberculosis [Villela 2017]
- Rv3309c; Mycobacterium tuberculosis [Villela 2017]
- TtUPRT; Thermus thermophilus [Del Arco 2020]
- TtUPRT3; Thermus thermophilus [Del Arco 2020]
- UK/UPRT1; Arabidopsis thaliana [Islam 2007]
- UPP; Homo sapiens, Escherichia coli, Thermus thermophilus, Mycobacterium tuberculosis [Lu 2007, Tanaka 2009, Leonhardt 2019, Del Arco 2020, Villela 2017]
- UPRT; Toxoplasma gondii, Saccharomyces cerevisiae, Lactiplantibacillus plantarum, Arabidopsis thaliana, Homo sapiens, Escherichia coli, Mycobacterium tuberculosis, Syrian hamster adenovirus, Leishmania donovani, Thermus thermophilus, Eremothecium gossypii [Cleary 2005, O'Brien 2006, Arsene-Ploetze 2006, Islam 2007, Xing 2008, Perez-Zuniga 2008, Zeiner 2008, Zhao 2008, Mainguet 2009, Yata 2012, Ghode 2015, Narayanan 2016, Hasegawa 2013, Soysa 2013, Villela 2013, Del Arco 2020, Silva 2019]
- UPRTase; Saccharolobus solfataricus, Lactiplantibacillus plantarum, Homo sapiens, Saccharolobus shibatae [Arent 2005, Jensen 2005, Arsene-Ploetze 2006, Li 2007, Linde 1996]
- uracil phosphoribosyl transferase; Mus musculus, Homo sapiens, Escherichia coli [Khatri 2006, Lu 2007, Tanaka 2009, Leonhardt 2019]
- uridine kinase-like protein (uracil phosphoribosyltransferase); Arabidopsis thaliana [Islam 2007]
- uridine kinase/uracil phosphoribosyltransferase 1 (the enzyme contains a uridine domain and the C-terminal region consists of a UPRT domain); Arabidopsis thaliana [Islam 2007]

References:
[Grabner 2003] Grabner, G.K.; Switzer, R.L. Kinetic studies of the uracil phosphoribosyltransferase reaction catalyzed by the Bacillus subtilis pyrimidine attenuation regulatory protein PyrR (2003), J. Biol. Chem., 278, 6921-6927.
[Barchue 1999] Barchue, J.; Symersky, J.; Narayana, S.V.; Moore, J.K.; DeLucas, L.J.; Chattopadhyay, D. Expression, purification, crystallization and preliminary X-ray diffraction analysis of uracil phosphoribosyltransferase of Toxoplasma gondii (1999), Acta Crystallogr. Sect. D, 55, 347-349.
[Arent 2005] Arent, S.; Harris, P.; Jensen, K.F.; Larsen, S. Allosteric regulation and communication between subunits in uracil phosphoribosyltransferase from Sulfolobus solfataricus (2005), Biochemistry, 44, 883-892.
[Jensen 2005] Jensen, K.F.; Arent, S.; Larsen, S.; Schack, L. Allosteric properties of the GTP activated and CTP inhibited uracil phosphoribosyltransferase from the thermoacidophilic archaeon Sulfolobus solfataricus (2005), FEBS J., 272, 1440-1453.
[Cleary 2005] Cleary, M.D.; Meiering, C.D.; Jan, E.; Guymon, R.; Boothroyd, J.C. Biosynthetic labeling of RNA with uracil phosphoribosyltransferase allows cell-specific microarray analysis of mRNA synthesis and decay (2005), Nat. Biotechnol., 23, 232-237.
[O'Brien 2006] O'Brien, T.A.; Tuong, D.T.; Basso, L.M.; McIvor, R.S.; Orchard, P.J. Coexpression of the uracil phosphoribosyltransferase gene with a chimeric human nerve growth factor receptor/cytosine deaminase fusion gene, using a single retroviral vector, augments cytotoxicity of transduced human T cells exposed to 5-fluorocytosine (2006), Hum. Gene Ther., 17, 518-530.
[Arsene-Ploetze 2006] Arsene-Ploetze, F.; Nicoloff, H.; Kammerer, B.; Martinussen, J.; Bringel, F. Uracil salvage pathway in Lactobacillus plantarum: transcription and genetic studies (2006), J. Bacteriol., 188, 4777-4786.
[Khatri 2006] Khatri, A.; Zhang, B.; Doherty, E.; Chapman, J.; Ow, K.; Pwint, H.; Martiniello-Wilks, R.; Russell, P.J. Combination of cytosine deaminase with uracil phosphoribosyl transferase leads to local and distant bystander effects against RM1 prostate cancer in mice (2006), J. Gene Med., 8, 1086-1096.
[Li 2007] Li, J.; Huang, S.; Chen, J.; Yang, Z.; Fei, X.; Zheng, M.; Ji, C.; Xie, Y.; Mao, Y. Identification and characterization of human uracil phosphoribosyltransferase (UPRTase) (2007), J. Hum. Genet., 52, 415-422.
[Islam 2007] Islam, M.R.; Kim, H.; Kang, S.W.; Kim, J.S.; Jeong, Y.M.; Hwang, H.J.; Lee, S.Y.; Woo, J.C.; Kim, S.G. Functional characterization of a gene encoding a dual domain for uridine kinase and uracil phosphoribosyltransferase in Arabidopsis thaliana (2007), Plant Mol. Biol., 63, 465-477.
[Linde 1996] Linde, L.; Jensen, K.F. Uracil phosphoribosyltransferase from the extreme thermoacidophilic archaebacterium Sulfolobus shibatae is an allosteric enzyme, activated by GTP and inhibited by CTP. (1996), Biochim. Biophys. Acta, 1296, 16-22.
[Xing 2008] Xing, L.; Deng, X.; Kotedia, K.; Ackerstaff, E.; Ponomarev, V.; Clifton Ling, C.; Koutcher, J.A.; Li, G.C. Non-invasive molecular and functional imaging of cytosine deaminase and uracil phosphoribosyltransferase fused with red fluorescence protein (2008), Acta Oncol., 47, 1211-1220.
[Perez-Zuniga 2008] Perez-Zuniga, F.J.; Guenther Sillero, M.A.; Sillero, A. Bisphosphonates activate the 5-fluorouracil/uracil phosphoribosyltransferase activity present in Saccharomyces cerevisiae cell extracts: implications for tumor treatments (2008), Biochem. Pharmacol., 76, 825-830.
[Lu 2007] Lu, S.; Wang, X.; Xiao, L.; Cai, L.; Zhang, Y.; Wang, H.; Wang, Z. Gene therapy for ovarian cancer using adenovirus-mediated transfer of cytosine deaminase gene and uracil phosphoribosyltransferase gene directed by MDR1 promoter (2007), Cancer Biol. Ther., 6, 397-404.
[Zeiner 2008] Zeiner, G.M.; Cleary, M.D.; Fouts, A.E.; Meiring, C.D.; Mocarski, E.S.; Boothroyd, J.C. RNA analysis by biosynthetic tagging using 4-thiouracil and uracil phosphoribosyltransferase (2008), Methods Mol. Biol., 419, 135-146.
[Gopinath 2008] Gopinath, P.; Ghosh, S.S. Apoptotic induction with bifunctional E.coli cytosine deaminase-uracil phosphoribosyltransferase mediated suicide gene therapy is synergized by curcumin treatment in vitro (2008), Mol. Biotechnol., 39, 39-48.
[Fogar 2007] Fogar, P.; Navaglia, F.; Basso, D.; Greco, E.; Zambon, C.F.; Fadi, E.; Falda, A.; Stranges, A.; Vannozzi, F.; Danesi, R.; Pedrazzoli, S.; Plebani, M. Suicide gene therapy with the yeast fusion gene cytosine deaminase/uracil phosphoribosyltransferase is not enough for pancreatic cancer (2007), Pancreas, 35, 224-231.
[Zhao 2008] Zhao, F.J.; Zhang, S.; Yu, Z.M.; Xia, S.J.; Li, H. Specific targeting of prostate cancer cells in vitro by the suicide gene/prodrug system, uracil phosphoribosyltransferase/5-fluorouracil, under the control of prostate-specific membrane antigen promoter/enhancer (2008), Prostate Cancer Prostatic. Dis., 12, 166-171.
[Tanaka 2009] Tanaka, T.; Duflot-Dancer, A.; Tiraby, M.; Piccoli, C.; Tiraby, G.; Yamasaki, H.; Mesnil, M. Bystander effect from cytosine deaminase and uracil phosphoribosyl transferase genes in vitro: a partial contribution of gap junctions (2009), Cancer Lett., 282, 43-47.
[Mainguet 2009] Mainguet, S.E.; Gakiere, B.; Majira, A.; Pelletier, S.; Bringel, F.; Guerard, F.; Caboche, M.; Berthome, R.; Renou, J.P. Uracil salvage is necessary for early Arabidopsis development (2009), Plant J., 60, 280-291.
[Yata 2012] Yata, V.; Sen, K.; Kumar, M.; Ghosh, S. Interaction studies of E. coli uracil phosphoribosyltransferase with 5-fluorouracil for potent anti cancer activity (2012), Med. Chem. Res., 21, 1149-1155.
[Ghode 2015] Ghode, P.; Jobichen, C.; Ramachandran, S.; Bifani, P.; Sivaraman, J. Structural basis of mapping the spontaneous mutations with 5-flurouracil in uracil phosphoribosyltransferase from Mycobacterium tuberculosis (2015), Biochem. Biophys. Res. Commun., 467, 577-582.
[Narayanan 2016] Narayanan, S.; Sanpui, P.; Sahoo, L.; Ghosh, S.S. Unravelling the potential of a new uracil phosphoribosyltransferase (UPRT) from Arabidopsis thaliana in sensitizing HeLa cells towards 5-fluorouracil (2016), Int. J. Biol. Macromol., 91, 310-316.
[Hasegawa 2013] Hasegawa, N.; Abei, M.; Yokoyama, K.K.; Fukuda, K.; Seo, E.; Kawashima, R.; Nakano, Y.; Yamada, T.; Nakade, K.; Hamada, H.; Obata, Y.; Hyodo, I. Cyclophosphamide enhances antitumor efficacy of oncolytic adenovirus expressing uracil phosphoribosyltransferase (UPRT) in immunocompetent Syrian hamsters (2013), Int. J. Cancer, 133, 1479-1488.
[Soysa 2013] Soysa, R.; Wilson, Z.N.; Elferich, J.; Forquer, I.; Shinde, U.; Riscoe, M.K.; Yates, P.A.; Ullman, B. Substrate inhibition of uracil phosphoribosyltransferase by uracil can account for the uracil growth sensitivity of Leishmania donovani pyrimidine auxotrophs (2013), J. Biol. Chem., 288, 29954-29964.
[Villela 2013] Villela, A.D.; Ducati, R.G.; Rosado, L.A.; Bloch, C.J.; Prates, M.V.; Goncalves, D.C.; Ramos, C.H.; Basso, L.A.; Santos, D.S. Biochemical characterization of uracil phosphoribosyltransferase from Mycobacterium tuberculosis (2013), PLoS ONE, 8, e56445.
[Leonhardt 2019] Leonhardt, N.; Divol, F.; Chiarenza, S.; Deschamps, S.; Renaud, J.; Giacalone, C.; Laurent, N.; Berthome, R.; Peret, B. Tissue-specific inactivation by cytosine deaminase/uracil phosphoribosyl transferase as a tool to study plant biology (2019), Plant J., 101, 731-741 .
[Del Arco 2020] Del Arco, J.; Galindo, J.; Clemente-Suarez, V.J.; Corrales, A.; Fernandez-Lucas, J. Sustainable synthesis of uridine-5-monophosphate analogues by immobilized uracil phosphoribosyltransferase from Thermus thermophilus (2020), Biochim. Biophys. Acta, 1868, 140251 .
[Villela 2017] Villela, A.D.; Pham, H.; Jones, V.; Grzegorzewicz, A.E.; Rodrigues-Junior, V.D.; Campos, M.M.; Basso, L.A.; Jackson, M.; Santos, D.S. Analysis of uracil phosphoribosyltransferase expression in Mycobacterium tuberculosis and evaluation of upp knockout strain in infected mice (2017), FEMS Microbiol. Lett., 364, gnx023 .
[Silva 2019] Silva, R.; Aguiar, T.Q.; Oliveira, C.; Domingues, L. Physiological characterization of a pyrimidine auxotroph exposes link between uracil phosphoribosyltransferase regulation and riboflavin production in Ashbya gossypii (2019), New Biotechnol., 50, 1-8 .